HK1 (Homo sapiens): relations recorded in Comparative Toxicogenomics Database
This database curates links between chemicals and genes. Its gene-to-gene pairs are inferred by rule, often only because both genes are linked to the same chemical, so the cited papers may not show a direct effect.

HK1 changes the state of GSDMD [PMID 37001609]; IL1B [PMID 37001609].
HK1 has its expression controlled by ESR1 [PMID 19059307]; ESR2 [PMID 19059307]; NOG [PMID 27188386]; PON1 [PMID 21673326].
HK1 has its state changed by ABCC1 [PMID 12018890, 23052202, 26598702]; AQP7 [PMID 11972053, 32406909]; AQP9 [PMID 11972053, 15336539, 16968895, 19100828, 19341753, 23563754 and 3 more]; AS3MT [PMID 28537708, 32406909]; CSF3 [PMID 22940758, 26598702]; CTSL [PMID 23968587, 32406909]; GSTO1 [PMID 16930657, 32406909]; PNP [PMID 12928150, 19248796, 32406909]; SLC2A1 [PMID 17064664, 26598702]; SLCO1B1 [PMID 16479312, 32406909].
HK1 is affected by 1,10-phenanthroline [PMID 19502547]; 2,3,7,8-tetrachlorodibenzodioxine [PMID 15034205, 15667827, 23152189]; ATP [PMID 37001609]; Arsenic [PMID 25304211, 32603190]; Arsenic Trioxide [PMID 15761015, 26598702]; Bisphenol B [PMID 34186270]; CGP 52608 [PMID 28238834]; CH-223191 [PMID 23152189]; FR900359 [PMID 37730182]; L-ascorbic acid [PMID 16443354]; N(alpha)-methyl-L-tryptophan [PMID 31054353]; Yessotoxin [PMID 30679557]; acrylamide [PMID 32763439]; aflatoxin B1 [PMID 19770486, 27153756, 30157460]; all-trans-retinoic acid [PMID 16443354]; alpha-naphthoflavone [PMID 23152189]; aristolochic acid A [PMID 33212167]; arsenite(3-) [PMID 32406909]; azathioprine [PMID 22623647]; azoxystrobin [PMID 33512557]; benzo[a]pyrene [PMID 15034205, 22316170, 27901495, 32417428]; carbamazepine [PMID 25979313]; copper(II) sulfate [PMID 19549813]; curcumin [PMID 36924976]; cyclosporin A [PMID 25562108].
HK1 is affected by decabromodiphenyl ether [PMID 31675489]; dinophysistoxin 1 [PMID 28939011]; dioxygen [PMID 19502547, 20880076]; dorsomorphin [PMID 27188386]; entinostat [PMID 26272509, 27188386]; hydralazine [PMID 17183730]; hydroxysafflor yellow A [PMID 37001609]; hypochlorous acid [PMID 36924976]; ivermectin [PMID 32959892]; mebendazole [PMID 37473966]; panobinostat [PMID 26272509, 27188386]; paracetamol [PMID 25704631]; raloxifene hydrochloride [PMID 19059307]; rotenone [PMID 32937126, 33512557]; silicon dioxide [PMID 25895662]; sodium arsenite [PMID 29301061, 29361514, 34032870]; tamoxifen [PMID 19059307]; tert-butyl hydroperoxide [PMID 15336504]; tetrahydropalmatine [PMID 20109541]; thimerosal [PMID 27188386]; titanium dioxide [PMID 30910687]; torkinib [PMID 30679557]; trichostatin A [PMID 24935251, 26272509, 27188386]; triclosan [PMID 30510588]; valproic acid [PMID 17183730, 23179753, 24383497, 24935251, 26272509, 27188386 and 1 more].
HK1 is in a complex with G3BP1; RORA.